Organism: Heliobacterium modesticaldum (strain ATCC 51547 / Ice1)

Member: Acyl carrier protein, gene acpP (Helmi_20970), UniProt B0TGW1
  Location: Cytoplasm
  Function: Carrier of the growing fatty acid chain in fatty acid biosynthesis.
  Evidence for the pathway: by sequence model

Pathway: fatty acid biosynthesis (lipid metabolism) in Heliobacterium modesticaldum (strain ATCC 51547 / Ice1).
